Transcription factor: HNF4A (hepatocyte nuclear factor 4 alpha)
Species: Homo sapiens
Database: CollecTRI
Content: signed transcription factor to target gene interactions collected from curated and text-mined resources

Activated targets (73):
- NR0B2 (nuclear receptor subfamily 0 group B member 2): ExTRI, NTNU curated; PMID 12842887, 16455805
- SCARB1 (scavenger receptor class B member 1): ExTRI, GEREDB; PMID 12763030, 22190905
- PDK4 (pyruvate dehydrogenase kinase 4): ExTRI, NTNU curated; PMID 15967803
- BGLAP (bone gamma-carboxyglutamate protein): ExTRI, NTNU curated; PMID 19463978, 24291646, 8055923
- FASN (fatty acid synthase): NTNU curated; PMID 16800817
- ANG (angiogenin): ExTRI, NTNU curated; PMID 10574924, 14672953, 15067378
- PPARG (peroxisome proliferator activated receptor gamma): ExTRI, NTNU curated; PMID 19933841, 22190905, 24038081
- NHERF1 (NHERF family PDZ scaffold protein 1): GEREDB; PMID 17178913
- DIO1 (iodothyronine deiodinase 1): ExTRI, NTNU curated; PMID 18426912
- CYP2C8 (cytochrome P450 family 2 subfamily C member 8): DoRothEA-A, ExTRI, HTRI, TRRUST; PMID 15933212, 20086032
- SELENOP (selenoprotein P): ExTRI, NTNU curated; PMID 18972406
- FABP2 (fatty acid binding protein 2): DoRothEA-A, HTRI, TRRUST; PMID 17343826
- PCSK9 (proprotein convertase subtilisin/kexin type 9): SIGNOR, TRRUST; PMID 21123766
- hsa-miR-122-5p: ExTRI, NTNU curated; PMID 21241755
- EPO (erythropoietin): DoRothEA-A, ExTRI, HTRI, NTNU curated; PMID 14741200, 21988864, 7891708, 9027736, 9371982, 9510530
- VIM (vimentin): ExTRI, GEREDB; PMID 12750294, 16568083, 19671543
- G6PC1 (glucose-6-phosphatase catalytic subunit 1): DoRothEA-A, ExTRI, SIGNOR; PMID 11864989, 12651943, 12915406, 14722127, 15388792, 15591035, 15702243, 15933209, 16308421, 18805788, 19720831, 20577053 and 1 more
- AGT (angiotensinogen): ExTRI, GEREDB; PMID 20684663, 21298017
- UGT1A7 (UDP glucuronosyltransferase family 1 member A7): ExTRI, GEREDB, TRRUST; PMID 15470081, 20406851
- MST1 (macrophage stimulating 1): ExTRI, NTNU curated; PMID 8621550, 9668124, 9886825
- F10 (coagulation factor X): DoRothEA-A; PMID 11159521, 1313796, 8567696
- MTTP (microsomal triglyceride transfer protein): ExTRI, TRRUST; PMID 22357705
- ACAT2 (acetyl-CoA acetyltransferase 2): ExTRI, NTNU curated, TRRUST; PMID 19478207, 22155889
- CYP2D6 (cytochrome P450 family 2 subfamily D member 6 (gene/pseudogene)): DoRothEA-A, ExTRI, TRRUST; PMID 11752221, 1324931, 24318876, 8810289
- PC (pyruvate carboxylase): ExTRI, NTNU curated; PMID 23665043
- APOC3 (apolipoprotein C3): DoRothEA-A, ExTRI, GEREDB, NTNU curated, TRRUST; PMID 11229886, 11802721, 11839757, 12454280, 12631740, 1312668, 1639815, 16584384, 16771709, 20516075, 22197810, 2279702 and 6 more
- ABCA1 (ATP binding cassette subfamily A member 1): ExTRI, NTNU curated; PMID 22282358
- TTR (transthyretin): ExTRI, NTNU curated; PMID 20735474, 8931989
- CYP2B6 (cytochrome P450 family 2 subfamily B member 6): ExTRI, GEREDB, TRRUST; PMID 16540586, 18666237, 19467232, 8751713
- CYP8B1 (cytochrome P450 family 8 subfamily B member 1): DoRothEA-A, ExTRI, NTNU curated; PMID 11535594, 12069850, 15322103, 15539409, 15550563, 15933209, 16264197
- SREBF1 (sterol regulatory element binding transcription factor 1): ExTRI, NTNU curated; PMID 14748724
- EGR1 (early growth response 1): ExTRI, NTNU curated; PMID 21725089
- POU2F1 (POU class 2 homeobox 1): ExTRI, GEREDB, NTNU curated; PMID 16436500, 18845576, 22808265, 24399729
- APOB (apolipoprotein B): DoRothEA-A, ExTRI, TFactS, TRRUST; PMID 10859308, 11229886, 11244563, 15933209, 1639815, 8344962, 9921275
- ALDOB (aldolase, fructose-bisphosphate B): DoRothEA-A, ExTRI; PMID 15933209, 19252740
- SHBG (sex hormone binding globulin): DoRothEA-A, ExTRI, TRRUST; PMID 17992261, 19786070, 22210320, 9852068
- CFB (complement factor B): ExTRI, NTNU curated; PMID 8939972
- RBP2 (retinol binding protein 2): ExTRI, GEREDB; PMID 11222753, 15964596, 19147806, 8288643
- AKR1C4 (aldo-keto reductase family 1 member C4): DoRothEA-A, GEREDB, HTRI, SIGNOR, TFactS, TRRUST; PMID 11284743, 12220531, 2044952
- HNF1A (HNF1 homeobox A): DoRothEA-A, ExTRI, GEREDB, NTNU curated, TFactS, TRRUST; PMID 10331424, 11085951, 11145965, 11717395, 12601360, 16670373, 1734282, 20850486, 8367288, 8674436, 8735941, 8808405 and 6 more
- SERPINC1 (serpin family C member 1): DoRothEA-A, TRRUST; PMID 7758957, 8910619
- ARHGDIG (Rho GDP dissociation inhibitor gamma): ExTRI, NTNU curated; PMID 22944911
- APOA4 (apolipoprotein A4): DoRothEA-A, ExTRI; PMID 15583007, 15928313, 16338932, 17556588, 7984419, 8257717, 9366246
- HNF4A (hepatocyte nuclear factor 4 alpha): ExTRI, TFactS; PMID 10674400, 11435618, 11522818, 11535594, 11679424, 11818510, 12601360, 12915406, 15331348, 15550563, 15651981, 16771709 and 22 more
- C1QTNF5 (C1q and TNF related 5): DoRothEA-A, ExTRI, HTRI, SIGNOR, TRRUST; PMID 20621834
- NPC1L1 (NPC1 like intracellular cholesterol transporter 1): ExTRI, NTNU curated, SIGNOR, TFactS, TRRUST; PMID 18080173, 20460578, 20953676, 21123766
- APOA1 (apolipoprotein A1): DoRothEA-A, ExTRI, TRRUST; PMID 22282358, 7615825, 7838720, 7961760, 8464705, 8626539, 9003181, 9357782
- F2 (coagulation factor II, thrombin): DoRothEA-A, ExTRI, GEREDB, TFactS; PMID 12911579, 24038112
- SLC22A7 (solute carrier family 22 member 7): ExTRI, NTNU curated; PMID 15692145
- GK (glycerol kinase): ExTRI, GEREDB, NTNU curated, SIGNOR; PMID 14612449, 14654354, 15134337, 18805788, 19740748
- NR1I2 (nuclear receptor subfamily 1 group I member 2): DoRothEA-A, ExTRI, HTRI, TRRUST; PMID 12601364, 12774017, 15331348, 18305375
- EBP (EBP cholestenol delta-isomerase): TFactS; PMID 12855700
- CYP27A1 (cytochrome P450 family 27 subfamily A member 1): ExTRI, GEREDB, SIGNOR, TRRUST; PMID 11867220, 12957378
- AFP (alpha fetoprotein): DoRothEA-A, ExTRI, SIGNOR, TRRUST; PMID 15144905, 9792724
- HMGCS1 (3-hydroxy-3-methylglutaryl-CoA synthase 1): ExTRI, GEREDB; PMID 19088433
- CEACAM1 (CEA cell adhesion molecule 1): TRRUST; PMID 8055923
- PPARA (peroxisome proliferator activated receptor alpha): DoRothEA-A, ExTRI, GEREDB, HTRI, NTNU curated, TRRUST; PMID 11981036, 15912134, 17022998, 19933841
- MMP7 (matrix metallopeptidase 7): ExTRI, TRRUST; PMID 15000152, 15817151, 20028760, 22232518
- SLC6A19 (solute carrier family 6 member 19): ExTRI, NTNU curated; PMID 24121511
- SLC10A1 (solute carrier family 10 member 1): ExTRI, GEREDB, TFactS; PMID 14701722, 16584384, 17640976, 18483185, 20576918
- SLC22A1 (solute carrier family 22 member 1): GEREDB; PMID 16436500
- C3 (complement C3): ExTRI, NTNU curated; PMID 23628799
- CYP2C9 (cytochrome P450 family 2 subfamily C member 9): DoRothEA-A, ExTRI, HTRI, NTNU curated, TRRUST; PMID 15919766, 16540586, 16882880, 18552123, 20086032, 21292004, 24960263, 7794915
- BAAT (bile acid-CoA:amino acid N-acyltransferase): ExTRI, NTNU curated; PMID 14583614
- CYP3A4 (cytochrome P450 family 3 subfamily A member 4): DoRothEA-A, ExTRI, HTRI, NTNU curated, TRRUST; PMID 12514743, 14742674, 15698577, 16455805, 17344340, 17764444, 19077665, 19934400, 20926756, 21952236
- SLC26A3 (solute carrier family 26 member 3): ExTRI, NTNU curated, TRRUST; PMID 17761837
- CDKN1A (cyclin dependent kinase inhibitor 1A): ExTRI, NTNU curated, TRRUST; PMID 17885207
- ABCC2 (ATP binding cassette subfamily C member 2): ExTRI, NTNU curated; PMID 19010343
- TF (transferrin): ExTRI, GEREDB, NTNU curated; PMID 8550563, 9053305
- S100A4 (S100 calcium binding protein A4): ExTRI, GEREDB; PMID 17101323, 19671543, 21403839
- MYC (MYC proto-oncogene, bHLH transcription factor): ExTRI, TRRUST; PMID 12591729, 15024077, 19966299, 23714368
- LDLR (low density lipoprotein receptor): SIGNOR, TRRUST; PMID 21123766
- PCK1 (phosphoenolpyruvate carboxykinase 1): DoRothEA-A, ExTRI, GEREDB, HTRI, NTNU curated, SIGNOR, TFactS; PMID 11557972, 12840167, 14722127, 16308421, 19651778, 19720831, 20577053, 7819133, 7831301, 7935427

Repressed targets (12):
- GFER (growth factor, augmenter of liver regeneration): DoRothEA-A, HTRI, SIGNOR, TRRUST; PMID 18513187
- ABCG8 (ATP binding cassette subfamily G member 8): ExTRI, SIGNOR, TRRUST; PMID 17403900, 21123766
- ALDH2 (aldehyde dehydrogenase 2 family member): ExTRI, GEREDB; PMID 11811951
- PEA15 (proliferation and apoptosis adaptor protein 15): ExTRI, GEREDB, NTNU curated; PMID 18765665, 20396999
- ABCG5 (ATP binding cassette subfamily G member 5): SIGNOR, TRRUST; PMID 21123766
- HMGCS2 (3-hydroxy-3-methylglutaryl-CoA synthase 2): ExTRI, NTNU curated; PMID 9464279
- CYP7A1 (cytochrome P450 family 7 subfamily A member 1): DoRothEA-A, ExTRI, GEREDB, HTRI, IntAct, NTNU curated, TRRUST; PMID 10627496, 11402042, 15322103, 15331348, 15933209, 16049268, 16323215, 16488887, 16492670, 17603092, 17636037, 17660447 and 6 more
- ALB (albumin): ExTRI, GEREDB; PMID 12051991, 8788167
- CPS1 (carbamoyl-phosphate synthase 1): GEREDB; PMID 9058209
- F12 (coagulation factor XII): ExTRI, SIGNOR; PMID 19786295, 9794469
- GH1 (growth hormone 1): DoRothEA-A, ExTRI, HTRI, TRRUST; PMID 10674400, 10803577, 16584384, 17991764
- PPARGC1A (PPARG coactivator 1 alpha): ExTRI, NTNU curated; PMID 15331348, 24069029

Targets with no sign in the literature, counted as activated by default (197):
- ABCB1: ExTRI; PMID 19934400
- ABCC6: ExTRI, GEREDB, NTNU curated, TRRUST; PMID 16997394, 20463007
- ACADM: ExTRI, GEREDB; PMID 8314750
- ACMSD: ExTRI; PMID 16807375
- ADGRG1: ExTRI; PMID 15674329
- ALDH3A1: GEREDB; PMID 9882450
- ALPI: ExTRI; PMID 15831710
- AMBP: GEREDB; PMID 15533056
- ANKS4B: ExTRI; PMID 22589549
- APC: ExTRI; PMID 19149881, 22986531
- APOA2 (apolipoprotein A2): DoRothEA-A, ExTRI, TRRUST; PMID 1639815, 8369280, 9880489
- APOA5: ExTRI, NTNU curated; PMID 16051671
- APOC2: ExTRI; PMID 19252740, 9461615, 9651383
- APOM: ExTRI; PMID 20660599
- AR (androgen receptor): ExTRI; PMID 12466965, 16474850
- ARG1: ExTRI; PMID 8612622
- ASAH2: ExTRI; PMID 20803549
- AXIN2: ExTRI; PMID 11940574, 19149881
- BAZ1A: ExTRI; PMID 18786525
- BMP2: ExTRI; PMID 23032104
- CARM1: ExTRI; PMID 16344550
- CBY1: ExTRI; PMID 22517624
- CCN2: ExTRI; PMID 20571031
- CCND2: ExTRI; PMID 17043650
- CD82: ExTRI; PMID 19115260
- CDH1: ExTRI, GEREDB; PMID 18305002, 9153225, 9472044
- CDH3: ExTRI; PMID 17292359
- CDX1: ExTRI; PMID 15215241
- CDX2: ExTRI, NTNU curated; PMID 19761587, 22986531
- CDX4: ExTRI; PMID 16309666
- CEBPA: DoRothEA-A, HTRI; PMID 19074951
- CES2: ExTRI; PMID 16527247
- CHRNE: ExTRI; PMID 9761723
- CITED2: ExTRI; PMID 17932483
- CLDN6: GEREDB; PMID 15541721
- CLDN7: GEREDB; PMID 15541721
- COPS5: ExTRI; PMID 17914096
- CPT1A: ExTRI; PMID 12107181
- CREBBP: ExTRI; PMID 16344550, 19406844, 9886825
- CSN2: ExTRI; PMID 16584384
- CTNNB1: ExTRI, NTNU curated; PMID 24214913
- CTNNBIP1: ExTRI; PMID 14613891
- CYP2A13: ExTRI; PMID 9408084
- CYP2A6: ExTRI; PMID 15671201, 17978169
- CYP2C19: ExTRI, GEREDB; PMID 16540586, 20086032
- CYP3A5: ExTRI, NTNU curated; PMID 22994453
- DEPP1: ExTRI, NTNU curated; PMID 17640976
- DKK4: ExTRI; PMID 16077958
- DR1: ExTRI; PMID 10787435, 11222753, 11549270, 16492670, 17464991, 17485727, 18305375
- DSPP: ExTRI; PMID 18068697
- EGF: ExTRI; PMID 7588632
- EPHB2: ExTRI; PMID 17295683
- EPHX1: ExTRI; PMID 23714182
- ERBB2: ExTRI; PMID 10915780, 17914096
- F11 (coagulation factor XI): GEREDB; PMID 11891231
- F13B: ExTRI; PMID 16389552
- F7 (coagulation factor VII): ExTRI, NTNU curated; PMID 7559437, 8978290
- FABP1: ExTRI; PMID 23318274
- FGF18: ExTRI; PMID 16465403, 17158875
- FGF20: ExTRI; PMID 16465403
- FGL2: ExTRI; PMID 12594208
- FMO3: ExTRI; PMID 18305374
- FOXA2: ExTRI; PMID 10674400
- FSCN1: ExTRI; PMID 19818782
- FST: ExTRI; PMID 24344199
- GCG: ExTRI; PMID 16323215, 8314745
- GCK: ExTRI, NTNU curated, TRRUST; PMID 14612449, 18805788, 19740748
- GHR: ExTRI; PMID 11376119, 15171724, 17991764
- GJA1: ExTRI; PMID 18513187, 9601103
- GLUL (glutamate-ammonia ligase): ExTRI; PMID 17006929
- GPAM: ExTRI; PMID 22634312
- GPR39: GEREDB, TRRUST; PMID 17488974, 19213833
- GPX2: ExTRI; PMID 17937616
- GSK3B: ExTRI; PMID 18223684, 19233958, 20940044
- GTF2B: ExTRI; PMID 16980607
- GUCY2C: DoRothEA-A, ExTRI; PMID 10070050
- HAMP: ExTRI; PMID 12183449, 23438894
- HNF1B: ExTRI; PMID 15226394, 8622679, 9249021
- HP: ExTRI; PMID 19088433
- HSPA5: ExTRI; PMID 22589549
- HSPB3: ExTRI; PMID 11916906
- ID2: ExTRI; PMID 17310985
- IGF1: ExTRI; PMID 18555664
- IGFBP6: ExTRI; PMID 14737101
- IL10: ExTRI; PMID 22815287
- IL1B: ExTRI; PMID 16479620, 16729332
- IL5: ExTRI; PMID 19074951
- INHBA: ExTRI; PMID 22517624
- INS: ExTRI; PMID 10491332, 10720084, 11994285, 14612449, 18555664, 19252740
- ITK: ExTRI; PMID 21384409
- JUN: ExTRI; PMID 11070040, 15542842, 18434015
- JUP: ExTRI; PMID 14661054
- KCNJ11: TRRUST; PMID 17894829
- KCNK3: ExTRI; PMID 17344191
- KRAS: ExTRI; PMID 23775631
- L1CAM: ExTRI; PMID 19639167
- LCT: TFactS
- LIPC: ExTRI, TRRUST; PMID 16603721
- LPA: ExTRI; PMID 21804189
- LPIN1: ExTRI; PMID 23236470
- MAPK1 (mitogen-activated protein kinase 1): ExTRI; PMID 17403778
- MDM2: ExTRI; PMID 22197810
- MMP14 (matrix metallopeptidase 14): ExTRI; PMID 14639622
- MMP2 (matrix metallopeptidase 2): ExTRI; PMID 19233958
- MSI1: ExTRI; PMID 18362162
- MTAP: ExTRI; PMID 15492751
- MUC4: ExTRI; PMID 23307400
- MX1: ExTRI; PMID 18068697
- MYOCD: ExTRI; PMID 15014501
- NF1: ExTRI; PMID 2023930
- NOS2: ExTRI; PMID 11741883, 16479620, 17317687
- NPPA: ExTRI; PMID 19799869
- NR1H4 (nuclear receptor subfamily 1 group H member 4): ExTRI; PMID 15692145
- NR2F2 (nuclear receptor subfamily 2 group F member 2): ExTRI; PMID 18474611
- NRCAM: ExTRI; PMID 12183361
- NUMB: ExTRI; PMID 16865239
- NUMBL: ExTRI; PMID 16865239
- OCLN (occludin): GEREDB; PMID 15541721
- ONECUT1: ExTRI; PMID 10674400
- OR4C3: ExTRI; PMID 11573935
- OSM: ExTRI; PMID 12774017
- OTC: ExTRI, GEREDB; PMID 11994307, 8288597, 8496174
- PAK5: ExTRI; PMID 15615695
- PITX2: ExTRI; PMID 1312668, 9651383
- PKD1 (polycystin 1, transient receptor potential channel interacting): ExTRI; PMID 12048202, 22178500
- PKLR: ExTRI, NTNU curated; PMID 10787435, 16644726, 19406844, 23530060, 7755551, 8132632, 8246989, 8314745, 9210417, 9699482
- PLA2G12B: ExTRI; PMID 21274867
- POLR2F: ExTRI; PMID 19805548
- POP1: ExTRI; PMID 21539828
- PPIG: ExTRI; PMID 18666237, 22068426
- PRDM5: ExTRI; PMID 22087297
- PRKAA2: ExTRI; PMID 16051671
- PRKACA: ExTRI; PMID 9234678
- PRMT1: ExTRI; PMID 17052457
- PROS1: ExTRI; PMID 17061980
- PROZ: ExTRI; PMID 17958743
- PRPF3: ExTRI; PMID 18395097
- PSMD4: ExTRI; PMID 16771709
- PTEN: ExTRI; PMID 11402061
- PTK6: ExTRI; PMID 20026641
- PTK7: ExTRI; PMID 17671748
- PTPN6 (protein tyrosine phosphatase non-receptor type 6): ExTRI; PMID 11679424
- RAC1: ExTRI; PMID 18826597
- RAP1A: ExTRI; PMID 20028760
- RARA: ExTRI; PMID 8007945
- RBP1: ExTRI; PMID 19147806
- RCAN1: ExTRI; PMID 21298017
- RNASE2: DoRothEA-A, ExTRI, HTRI, NTNU curated, TRRUST; PMID 19115260
- RNF34: ExTRI; PMID 21764778
- RPS6KA6: ExTRI; PMID 15615695
- S100A6: ExTRI; PMID 22560296
- SAR1B: ExTRI; PMID 22751438
- SCP2: ExTRI; PMID 16264197
- SDC2: ExTRI; PMID 20530678, 22550000
- SERPINA1: ExTRI; PMID 10330009, 9927755
- SIAH1: ExTRI; PMID 20187294
- SLC22A6: DoRothEA-A, ExTRI, GEREDB, HTRI, TRRUST; PMID 17344191, 22808265
- SLC22A8: ExTRI; PMID 22808265
- SLC27A5: ExTRI; PMID 14583614
- SLC28A1: ExTRI; PMID 19228884
- SLC2A2: ExTRI; PMID 24157454
- SLC46A1: ExTRI; PMID 23313509
- SLCO1C1: ExTRI; PMID 17640976
- SNAP25: ExTRI; PMID 18194215
- SOAT2: ExTRI; PMID 22155889
- SRC: ExTRI; PMID 10915780
- STK11: ExTRI; PMID 12879020
- STMN2: ExTRI; PMID 16712787
- STXBP1: ExTRI; PMID 9388250
- SULT1E1 (sulfotransferase family 1E member 1): ExTRI; PMID 21764778
- SULT2A1: DoRothEA-A, ExTRI, HTRI; PMID 17595319, 17687072
- TBP: TRRUST; PMID 19805548
- TCF7L2: TRRUST; PMID 22951069
- TERT: ExTRI; PMID 24657534
- THOP1: ExTRI; PMID 19131506
- TNF: ExTRI; PMID 16771709, 20621834
- TNFRSF11B: ExTRI; PMID 16326388
- TP53: ExTRI; PMID 11818510
- TPO: ExTRI; PMID 17400807
- TRPC1: ExTRI; PMID 18184923
- UBE2B: ExTRI; PMID 17050667
- UCHL1: ExTRI; PMID 19536331
- UGT1A1: ExTRI, GEREDB; PMID 19541828
- UGT1A10 (UDP glucuronosyltransferase family 1 member A10): ExTRI; PMID 15470081
- UGT1A9: ExTRI; PMID 15470081
- UGT2B7: ExTRI, TRRUST; PMID 19541828, 21415305
- UPK2 (uroplakin 2): ExTRI; PMID 21658368
- VCAN: ExTRI; PMID 15668231, 19269971, 22252626
- VEGFD: ExTRI; PMID 16685460
- VNN1: ExTRI; PMID 24550194
- WNT1: ExTRI; PMID 16474850
- WNT10B: ExTRI; PMID 21447090
- WNT2 (Wnt family member 2): ExTRI; PMID 10549281, 15695365, 16809766, 19149881, 20019092, 22517624, 22767186
- WNT3A: ExTRI; PMID 20347274
- WT1: ExTRI; PMID 15540161
- ZMIZ2: ExTRI; PMID 24174533
- ZNHIT3: ExTRI; PMID 11916906
